A glycan

Properties:
* Mass: 685.5
* Composition: (GlcNAc)1 (Lgro-manHep)2 (P)1

The glycan described above: (GlcNAc)1 (Lgro-manHep)2 (P)1
KEGG glycan G09130

Cross-references:
* CCSD
* GlyTouCan: G80349TE
* JCGGDB: JCGG-STR014509
